# C-type lectin domain family 2 member B
KEGG ortholog K10071
Symbol: CLEC2B

Pathways:
Kaposi sarcoma-associated herpesvirus infection (map05167)

Functional classification:
KEGG Orthology (KO) > Brite Hierarchies > Protein families: signaling and cellular processes > Pattern recognition receptors
KEGG Orthology (KO) > Brite Hierarchies > Protein families: signaling and cellular processes > Lectins
Pattern recognition receptors > Membrane-bound pattern recognition receptors > C-type lectin receptors
Lectins > C-Type lectins > NK cell receptors

Genes in model organisms:
Homo sapiens (human): CLEC2B
Mus musculus (house mouse): Clec2h
Rattus norvegicus (rat): Clec2h

References:
Hamann J et al. AICL: a new activation-induced antigen encoded by the human NK gene complex. Immunogenetics 45:295-300 (1997) PMID:9038101
